Diseases of signal transduction by growth factor receptors and second messengers

Organism: Homo sapiens
Source: Reactome R-HSA-5663202

Part of: Disease
Sub-pathways:
- Signaling by TGF-beta Receptor Complex in Cancer
- Signaling by PDGFR in disease
- Signaling by ERBB2 in Cancer
- FLT3 signaling in disease
- Signaling by EGFR in Cancer
- Signaling by FGFR in disease
- Signaling by NOTCH1 in Cancer
- Hh mutants abrogate ligand secretion
- Signaling by ALK in cancer
- Signaling by LTK in cancer
- PI3K/AKT Signaling in Cancer
- Signaling by WNT in cancer
- Signaling by KIT in disease
- Oncogenic MAPK signaling

Signaling processes are central to human physiology (e.g., Pires-da Silva & Sommer 2003), and their disruption by either germ-line and somatic mutation can lead to serious disease. Here, the molecular consequences of mutations affecting visual signal transduction and signaling by diverse growth factors are annotated.
PMID: 12509752

Participating genes (sub-pathways included) (458): 11581, 5046, 5082, 6882, ADAM10, ADAM17, ADAMTSL4-AS1, ADRM1, AGGF1, AGK, AGO1, AGO2, AGO3, AGO4, AGTRAP, AKAP9, AKT1, AKT1S1, AKT2, AKT3, ALK, AMER1, AP3B1, APBB1IP, APC, APH1A, APH1B, ARAF, AREG, ARRB1, ARRB2, ATG7, ATIC, AXIN1, BAD, BAG4, BCL11A, BCL2A1, BCL2L1, BCL2L11, BCR, BDNF, BIN2, BIRC6, BRAF, BRAP, BTC, CALM1, CAMK2A, CAMK2B, CAMK2D, CAMK2G, CARS1, CASP9, CBL, CCNB1, CCNC, CD19, CD28, CD80, CD86, CDC37, CDK8, CDKN1A, CDKN1B, CEBPB, CEP43, CHEBI:156377, CHUK, CLCN6, CLIP1, CLTC, CNKSR1, CNKSR2, CNTRL, CPSF6, CREB1, CREBBP, CSK, CSNK1A1, CTBP1, CTBP2, CTNNB1, CUL1, CUX1, DCTN1, DERL2, DHH, DKK1, DKK2, DKK4, DLL1, DLL4, DNMT1, DUSP10, DUSP16, DUSP6, DUSP7, DUSP8, DUSP9, EEF1G, EGF, EGFR, EIF2AK3, EML4, EP300, EPGN, ERBB2, ERBB3, ERBB4, ERBIN, EREG, ERLEC1, ERLIN2, ESR1, ESR2, ESRP1, ETV6, FAM114A2, FAM131B, FBXW7, FGA, FGB, FGF1, FGF10, FGF16, FGF17, FGF18, FGF19, FGF2, FGF20, FGF22, FGF23, FGF3, FGF4, FGF5, FGF6, FGF7, FGF8, FGF9, FGFR1, FGFR1OP2, FGFR2, FGFR3, FGFR4, FGG, FIP1L1, FKBP1A, FLT3, FLT3LG, FN1, FOXM1, FOXO1, FOXO3, FOXO4, FOXO6, FRS2, FRS3, FXR1, FYN, FZD4, FZD5, FZD6, FZD8, GAB1, GAB2, GCC2, GOLGA4, GOLGB1, GRB2, GSK3A, GSK3B, GTF2F1, GTF2F2, GZMB, HBEGF, HDAC1, HDAC10, HDAC11, HDAC2, HDAC3, HDAC4, HDAC5, HDAC6, HDAC7, HDAC8, HDAC9, HES1, HES5, HEY1, HEY2, HEYL, HGF, HHAT, HIP1, HRAS, HSP90AA1, ICOS, IHH, IL10, IL10RA, IL22, IQGAP1, IRF4, IRS1, IRS2, ITGA2B, ITGB3, JAG1, JAG2, JAK2, JUN, JUNB, KANK1, KAT2A, KAT2B, KDM7A, KDR, KIAA1549, KIF5B, KIT, KITLG, KL, KLB, KLC1, KRAS, KREMEN1, KREMEN2, KSR1, KSR2, LCK, LMNA, LMO7, LRP5, LRP6, LRRFIP1, LYN, MAML1, MAML2, MAML3, MAMLD1, MAP2K1, MAP2K2, MAP3K11, MAPK1, MAPK3, MAPK8, MAPK9, MAPKAP1, MARK3, MCL1, MDM2, MECP2, MET, MIB1, MIB2, MIR21, MLST8, MOV10, MPRIP, MRAS, MSN, MTOR, MYC, MYH9, MYO18A, NCBP1, NCBP2, NCOR1, NCOR2, NCSTN, NEURL1, NEURL1B, NF1, NOTCH1, NOX4, NPM1, NR4A1, NRAS, NRG1, NRG2, NRG3, NRG4, NTF3, NTF4, NTRK2, NTRK3, OS9, PAPSS1, PDGFA, PDGFB, PDGFRA, PDGFRB, PDPK1, PEBP1, PHB1, PIK3AP1, PIK3CA, PIK3CB, PIK3CD, PIK3CG, PIK3R1, PIK3R2, PIK3R3, PIK3R5, PIK3R6, PIM1, PLCG1, POLR2A, POLR2B, POLR2C, POLR2D, POLR2E, POLR2F, POLR2G, POLR2H, POLR2I, POLR2J, POLR2K, POLR2L, PORCN, PPFIBP1, PPM1B, PPP1CB, PPP1CC, PPP2CA, PPP2CB, PPP2R1A, PPP2R1B, PPP2R5A, PPP2R5B, PPP2R5C, PPP2R5D, PPP2R5E, PRF1, PRKAR1A, PRR5, PSEN1, PSEN2, PSENEN, PSMA1, PSMA2, PSMA3, PSMA4, PSMA5, PSMA6, PSMA7, PSMB1, PSMB2, PSMB3, PSMB4, PSMB5, PSMB6, PSMB7, PSMC1, PSMC2, PSMC3, PSMC4, PSMC5, PSMC6, PSMD1, PSMD11, PSMD12, PSMD13, PSMD14, PSMD2, PSMD3, PSMD6, PSMD7, PSMD8, PTEN, PTPN11, PTPN12, PTPN6, QKI, RAC1, RAC2, RAF1, RANBP2, RAP1A, RAP1B, RB1, RBPJ, RBX1, RHOG, RICTOR, RNF213, RNF43, RPS27A, RPS6, RPS6KB2, RRBP1, SEC31A, SEL1L, SEM1, SHC1, SHH, SHOC2, SKP1, SMAD2, SMAD3, SMAD4, SND1, SNW1, SOS1, SPRED1, SPRED2, SPRED3, SPTBN1, SQSTM1, SRC, STAT1, STAT3, STAT5A, STAT5B, STRN, SYVN1, TBL1X, TBL1XR1, TCF7L2, TENT4A, TFG, TGFA, TGFB1, TGFBR1, TGFBR2, TLN1, TNKS, TNKS2, TNRC6C, TP53, TPM3, TPM4, TPR, TRAK1, TRAT1, TRIM24, TRIP11, TSC2, TWIST1, TYK2, UBA52, UBB, UBC, VAV1, VCL, VCP, VWF, WDCP, WDR48, WNT3A, YES1, YWHAB, ZAP70, ZC3HAV1, ZC3HC1, ZFYVE9, ZMYM2